EC 4.2.3.91: cubebol synthase

Class: Lyases (EC 4.-.-.-) > Carbon-oxygen lyases (EC 4.2.-.-) > Acting on phosphates (EC 4.2.3.-)
Reaction catalysed:
- (2E,6E)-farnesyl diphosphate + H2O = cubebol + diphosphate
Rhea reactions: (2E,6E)-farnesyl diphosphate + H2O = cubebol + diphosphate (RHEA:31823)
Comments:
- The enzyme gives 28% cubebol, 29% (-)-germacrene D, 10% (+)-delta-cadinene and traces of several other sesquiterpenoids.
- See also EC 4.2.3.75 and EC 4.2.3.13.
Cofactors recorded on its proteins: Mg(2+) (3)

Swiss-Prot proteins (3 in 3 organisms):
- Coniophora puteana (strain RWD-64-598) (Brown rot fungus): Copu3 (A0A5M3MYJ1)
- Coprinopsis cinerea (strain Okayama-7 / 130 / ATCC MYA-4618 / FGSC 9003) (Inky cap fungus) (Hormographiella aspergillata): COP4 (A8NU13)
- Psilocybe cubensis (Psychedelic mushroom) (Stropharia cubensis): cubA (A0A8H8CMW1)
